Pathway figure: Integrating Network Pharmacology and Experimental Verification to Explore the Mechanism of Effect of Zuojin Pills in Pancreatic Cancer Treatment
Paper: Integrating Network Pharmacology and Experimental Verification to Explore the Mechanism of Effect of Zuojin Pills in Pancreatic Cancer Treatment. Kunpeng Wang, et al. Drug Des Devel Ther. 2021;15:3749-3764. PMC8427689, F6
Candidate Homo sapiens genes, from OCR of the figure and alias matching: BCR, SYK, CD19, GRB2, RAC1, PTEN, TSC2, BAD, MATK, GAL, BRCA1, RBL2, MYB, SHE

Caption: The mechanism through which ZJP acts against pancreatic cancer. The PI3K-AKT signaling pathway may play an important role in the treatment of pancreatic cancer.
